MNXR101333: Monoacylglycerol 2 (homo sapiens) exchange

Reaction: 2-Acylglycerol (MNXM734331) [side 1] = 2-Acylglycerol (MNXM734331) [side 2]
Mass and charge balanced. Transport between compartments.
Compounds:
- 2-Acylglycerol (MNXM734331; keggC:C02112), C4H7O4*, charge 0, SMILES [*]C(=O)OC(CO)CO

The same reaction in each source database:
- BiGG EX_mag_hs_e (Monoacylglycerol 2 (homo sapiens) exchange): Monoacylglycerol 2 (homo sapiens) [model boundary] = Monoacylglycerol 2 (homo sapiens) [extracellular]
- BiGG MAGt (Monoacylglycerol 2 Transport): Monoacylglycerol 2 (homo sapiens) [cytosol] = Monoacylglycerol 2 (homo sapiens) [extracellular]
